RHEA:61576: cyclohexane-1-carbonyl-CoA reductase (NADP(+))

Enzyme classification: EC 1.3.1.120, cyclohexane-1-carbonyl-CoA reductase (NADP(+))
Equation: (4R,5R)-4,5-dihydroxycyclohex-2-ene-1-carbonyl-CoA + NADP(+) = (3R,4R)-3,4-dihydroxycyclohexa-1,5-diene-1-carbonyl-CoA + NADPH + H(+)
Left side:
- (4R,5R)-4,5-dihydroxycyclohex-2-ene-1-carbonyl-CoA [(4R,5R)-4,5-dihydroxycyclohex-2-ene-1-carbonyl-CoA(4−)]: CHEBI:144824; formula C28H40N7O19P3S, charge -4; SMILES CC(C)(COP(=O)([O-])OP(=O)([O-])OC[C@H]1O[C@@H](n2cnc3c(N)ncnc32)[C@H](O)[C@@H]1OP(=O)([O-])[O-])[C@@H](O)C(=O)NCCC(=O)NCCSC(=O)C1C=C[C@@H](O)[C@H](O)C1
- NADP(+) [NADP(3−)]: CHEBI:58349; formula C21H25N7O17P3, charge -3; SMILES NC(=O)c1ccc[n+]([C@@H]2O[C@H](COP(=O)([O-])OP(=O)([O-])OC[C@H]3O[C@@H](n4cnc5c(N)ncnc54)[C@H](OP(=O)([O-])[O-])[C@@H]3O)[C@@H](O)[C@H]2O)c1
Right side:
- (3R,4R)-3,4-dihydroxycyclohexa-1,5-diene-1-carbonyl-CoA [(3R,4R)-3,4-dihydroxycyclohexa-1,5-diene-1-carbonyl-CoA(4−)]: CHEBI:144823; formula C28H38N7O19P3S, charge -4; SMILES CC(C)(COP(=O)([O-])OP(=O)([O-])OC[C@H]1O[C@@H](n2cnc3c(N)ncnc32)[C@H](O)[C@@H]1OP(=O)([O-])[O-])[C@@H](O)C(=O)NCCC(=O)NCCSC(=O)C1=C[C@@H](O)[C@H](O)C=C1
- NADPH [NADPH(4−)]: CHEBI:57783; formula C21H26N7O17P3, charge -4; SMILES NC(=O)C1=CN([C@@H]2O[C@H](COP(=O)([O-])OP(=O)([O-])OC[C@H]3O[C@@H](n4cnc5c(N)ncnc54)[C@H](OP(=O)([O-])[O-])[C@@H]3O)[C@@H](O)[C@H]2O)C=CC1
- H(+) [hydron]: CHEBI:15378; formula H, charge 1; SMILES [H+]
Reaction SMILES (left to right): CC(C)(COP(=O)([O-])OP(=O)([O-])OC[C@H]1O[C@@H](N2C=NC3=C2N=CN=C3N)[C@H](O)[C@@H]1OP(=O)([O-])[O-])[C@@H](O)C(=O)NCCC(=O)NCCSC(=O)C1C=C[C@@H](O)[C@H](O)C1.NC(=O)C1=CC=C[N+]([C@@H]2O[C@H](COP(=O)([O-])OP(=O)([O-])OC[C@H]3O[C@@H](N4C=NC5=C4N=CN=C5N)[C@H](OP(=O)([O-])[O-])[C@@H]3O)[C@@H](O)[C@H]2O)=C1>>CC(C)(COP(=O)([O-])OP(=O)([O-])OC[C@H]1O[C@@H](N2C=NC3=C2N=CN=C3N)[C@H](O)[C@@H]1OP(=O)([O-])[O-])[C@@H](O)C(=O)NCCC(=O)NCCSC(=O)C1=C[C@@H](O)[C@H](O)C=C1.NC(=O)C1=CN([C@@H]2O[C@H](COP(=O)([O-])OP(=O)([O-])OC[C@H]3O[C@@H](N4C=NC5=C4N=CN=C5N)[C@H](OP(=O)([O-])[O-])[C@@H]3O)[C@@H](O)[C@H]2O)C=CC1.[H+]
Status: approved, chemically balanced.
Cross-references: MetaCyc RXN-20418

Enzymes curated in Swiss-Prot (1 proteins, 1 organisms):
- Streptomyces collinus: chcA, 1-cyclohexenylcarbonyl-CoA reductase (P95727; physiological direction right-to-left; experimental; PMID:8955309)

Literature: PMID:1597409, PMID:8955309
